# UTPγS
Type: synthetic organic

Targets:
P2Y2 receptor [P2RY2] (agonist, full agonist, family selective; pEC50 5.8; human; PMID 8564228)
P2Y4 receptor (agonist, family selective; unknown; PMID 8825364)